CTRB1 (chymotrypsinogen B1)
Signalling relations curated in SPIKE. Organism: Homo sapiens.

Interacts with: SERPINA3 (IP) [PMID 16189514]; APP (IP) [PMID 16189514]; SERPINA1 (IP) [PMID 16189514]